6-Lactoyl-5,6,7,8-tetrahydropterin
KEGG compound C04244

[Properties]
  Formula: C9H13N5O3
  Exact mass: 239.1018
  Mol weight: 239.23

[Reactions]
  Tetrahydrobiopterin + NADP+ <=> 6-Lactoyl-5,6,7,8-tetrahydropterin + NADPH + H+ (R01813, EC 1.1.1.153)
  6-Lactoyl-5,6,7,8-tetrahydropterin + NADP+ <=> 6-Pyruvoyltetrahydropterin + NADPH + H+ (R04285, EC 1.1.1.184, 1.1.1.21)
  6-Lactoyl-5,6,7,8-tetrahydropterin <=> 6-(1'-Hydroxy-2'-oxopropyl)-tetrahydropterin (R11762, EC 1.1.1.153)
  6-Lactoyl-5,6,7,8-tetrahydropterin <=> Sepiapterin (R11766)

[Pathways]
  Folate biosynthesis (map00790)
  Metabolic pathways (map01100)

[Cross-references]
  PubChem: 6909
  NIKKAJI: J774.306H
